Lipoprotein biosynthesis (N-acyl transfer) in Rickettsia felis (strain ATCC VR-1525 / URRWXCal2) (Rickettsia azadi)

Class: Protein modification

Member: Apolipoprotein N-acyltransferase, gene lnt (RF_0576), UniProt Q4ULZ6, EC 2.3.1.269
  N-terminal S-1,2-diacyl-sn-glyceryl-L-cysteinyl-[lipoprotein] + a glycerophospholipid = N-acyl-S-1,2-diacyl-sn-glyceryl-L-cysteinyl-[lipoprotein] + a 2-acyl-sn-glycero-3-phospholipid + H(+) [RHEA:48228]
  Location: Cell inner membrane; Multi-pass membrane protein
  Function: Catalyzes the phospholipid dependent N-acylation of the N-terminal cysteine of apolipoprotein, the last step in lipoprotein maturation.
  Evidence for the pathway: by sequence model
